dibenzo(a,h)pyrene
Danio rerio, Comparative Toxicogenomics Database, MeSH C031195

Dibenzo(a,h)pyrene results in increased expression of protein:
- cyp1a (PMID 29094189)

Effects on cell and tissue processes:
- dibenzo(a,h)pyrene affects chemosensory behavior, in Embryo, Nonmammalian (PMID 29094189)
- [dibenzo(a,h)pyrene affects larval behavior] which affects chemosensory behavior (PMID 29094189)
- dibenzo(a,h)pyrene affects larval behavior (PMID 29094189)
- [dibenzo(a,h)pyrene affects larval behavior] which affects optomotor response (PMID 29094189)
- dibenzo(a,h)pyrene affects optomotor response, in Embryo, Nonmammalian (PMID 29094189)
